# EstX (estX, PA1771)

Organism: Pseudomonas aeruginosa PAO1
Location: Unknown
Specific function: catalytic activity

## Gene Ontology
Function: catalytic activity